MNXR133900: nitronate monooxygenase

Reaction: 2 nitrite + 2 acetaldehyde = 2 aci-nitroethane(1-) + O2
Mass and charge balanced.
Compounds:
- nitrite (MNXM107; chebi:16301), NO2, charge -1, SMILES O=N[O-]
- acetaldehyde (MNXM75; chebi:15343), C2H4O, charge 0, SMILES CC=O
- aci-nitroethane(1-) (MNXM1364199; chebi:55327), C2H4NO2, charge -1, SMILES CC=[N+]([O-])[O-]
- O2 (MNXM735438; chebi:15379), O2, charge 0, SMILES O=O
EC numbers: 1.13.12.16 (nitronate monooxygenase)

The same reaction in each source database:
- SABIO-RK 9685: O2 + 2 Ethyl nitronate = 2 Acetaldehyde + 2 Nitrite
